HIF-1 (Hypoxia-inducible factor-1)
Signalling relations curated in SPIKE. Organism: Homo sapiens.
Hypoxia-inducible factor-1 (HIF1) is a transcription factor found in mammalian cells cultured under reduced oxygen tension that plays an essential role in cellular and systemic homeostatic responses to hypoxia. HIF1 is a heterodimer composed of an alpha subunit and a beta subunit. The beta subunit has been identified as the aryl hydrocarbon receptor nuclear translocator (ARNT).

Complex with members: HIF1A, ARNT
Upstream: TP53 inhibits (-) HIF-1 by indirect, acting on HIF1A. Both enzymes used cbp/ep300 for their transactivation [Hubert 2006, PMID 16882692]
Upstream: EP300 activates (+) HIF-1 by physical interaction, acting on HIF1A [Kim 2003, PMID 12573436]
Upstream: CREBBP activates (+) HIF-1 by physical interaction, acting on ARNT [Kim 2003, PMID 12573436]
Upstream: TXN activates (+) HIF-1, acting on ARNT [Lukosz 2009, PMID 19737086]
Downstream: HIF-1 activates (+) EPO by transcription regulation [Hirota 2002, PMID 14517667] [Elser 2008, PMID 18314489]
Downstream: HIF-1 activates (+) VEGFA by transcription regulation [Elser 2008, PMID 18314489]
Downstream: HIF-1 activates (+) SLC2A1 by transcription regulation [Elser 2008, PMID 18314489]
Downstream: HIF-1 activates (+) CA9 by transcription regulation [Elser 2008, PMID 18314489]
Downstream: HIF-1 activates (+) ERCC6 by transcription regulation [Filippi 2008, PMID 18784753]
Downstream: HIF-1 activates (+) FLT1 by transcription regulation [Hirota 2002, PMID 14517667]
Downstream: HIF-1 activates (+) SERPINE1 by transcription regulation [Hirota 2002, PMID 14517667]
Downstream: HIF-1 activates (+) NOS2 by transcription regulation [Hirota 2002, PMID 14517667]
Downstream: HIF-1 activates (+) ADRA1B by transcription regulation [Hirota 2002, PMID 14517667]
Downstream: HIF-1 activates (+) ADM by transcription regulation [Hirota 2002, PMID 14517667]
Downstream: HIF-1 activates (+) EDN1 by transcription regulation [Hirota 2002, PMID 14517667]
Downstream: HIF-1 activates (+) HMOX1 by transcription regulation [Hirota 2002, PMID 14517667]
Downstream: HIF-1 activates (+) CP by transcription regulation [Hirota 2002, PMID 14517667]
Downstream: HIF-1 activates (+) TFRC by transcription regulation [Hirota 2002, PMID 14517667]
Downstream: HIF-1 activates (+) TF by transcription regulation [Hirota 2002, PMID 14517667]
Downstream: HIF-1 activates (+) CDKN1A by transcription regulation [Hirota 2002, PMID 14517667]
Downstream: HIF-1 activates (+) PGK1 by transcription regulation [Hirota 2002, PMID 14517667]
Downstream: HIF-1 activates (+) PKM by transcription regulation [Hirota 2002, PMID 14517667]
Downstream: HIF-1 activates (+) LDHA by transcription regulation [Hirota 2002, PMID 14517667]
Downstream: HIF-1 activates (+) PFKL by transcription regulation [Hirota 2002, PMID 14517667]
Downstream: HIF-1 activates (+) HK2 by transcription regulation [Hirota 2002, PMID 14517667]
Downstream: HIF-1 activates (+) IGF2 by transcription regulation [Hirota 2002, PMID 14517667]
Downstream: HIF-1 activates (+) HK1 by transcription regulation [Hirota 2002, PMID 14517667]
Downstream: HIF-1 activates (+) GAPDH by transcription regulation [Hirota 2002, PMID 14517667]
Downstream: HIF-1 activates (+) SLC2A3 by transcription regulation [Hirota 2002, PMID 14517667]
Downstream: HIF-1 activates (+) ENO1 by transcription regulation [Hirota 2002, PMID 14517667]
Downstream: HIF-1 activates (+) AK3 by transcription regulation [Hirota 2002, PMID 14517667]
Downstream: HIF-1 activates (+) IGFBP1 by transcription regulation [Hirota 2002, PMID 14517667]
Downstream: HIF-1 activates (+) ALDOC by transcription regulation [Hirota 2002, PMID 14517667]
Downstream: HIF-1 activates (+) ALDOA by transcription regulation [Hirota 2002, PMID 14517667]